Organism: Bacillus halodurans C-125
Source: RegPrecise 3
Regulator type: Transcription factor
Regulation mode: activator
Size: 11 genes in 1 operons
Method: comparative genomics reconstruction; positions are relative to the first gene's start codon

Regulated operons:
- yteP-rhiN2-yteS-yteT-yteU-BH0489-uxaA-BH0491-uxaB-BH0493-pelX. Site: TCATTA-(13)-TCATTT at -155 (score 7.7). Genes: yteP (BH0484): Predicted unsaturated rhamnogalacturonyl ABC transporter, permease component 1; rhiN2 (BH0485): Rhamnogalacturonyl hydrolase (EC 3.2.1.172); yteS (BH0486): putative lipoprotein required for rhamnogalaturonan degradation; yteT (BH0487): Putative dehydrogenase of rhamnogalaturonan degradation; yteU (BH0488): Putative membrane enzyme for rhamnogalaturonan degradation; BH0489: Sodium dependent transporter; uxaA (BH0490): Altronate hydrolase (EC 4.2.1.7); BH0491: Putative peptidase; uxaB (BH0492): Altronate oxidoreductase (EC 1.1.1.58); BH0493: Uronate isomerase, family BH0493 (EC 5.3.1.12); pelX (BH0494): Exopolygalacturonate lyase.

Regulon: RmgR regulon
Biological process: Rhamnogalacturonides utilization
Regulator family: AraC
Regulator locus tag: BH0483
Regulog: RmgR - Bacillales
